# tRNA(Lys)
KEGG compound C01646

[Reactions]
* ATP + L-Lysine + tRNA(Lys) <=> AMP + Diphosphate + L-Lysyl-tRNA (R03658, EC 6.1.1.6)
* L-Lysyl-tRNA + Phosphatidylglycerol <=> tRNA(Lys) + 3-O-L-Lysyl-1-O-phosphatidylglycerol (R03771, EC 2.3.2.3)

[Comment]
* Generic compound in reaction hierarchy

[Cross-references]
* PubChem: 4795
* ChEBI: 29185
